3-deoxy-D-manno-octulosonate biosynthesis in Vibrio atlanticus (strain LGP32) (Vibrio splendidus (strain Mel32))

Class: Carbohydrate biosynthesis

Sub-pathway: 3-deoxy-D-manno-octulosonate from D-ribulose 5-phosphate
Step 2 of 3: 2-dehydro-3-deoxyphosphooctonate aldolase, gene kdsA (VS_0756), UniProt B7VKH7, EC 2.5.1.55
  D-arabinose 5-phosphate + phosphoenolpyruvate + H2O = 3-deoxy-alpha-D-manno-2-octulosonate-8-phosphate + phosphate [RHEA:14053]
  Location: Cytoplasm
  Evidence for the pathway: by sequence model
